Enzyme: acyl-phosphate---hexose phosphotransferase
EC 2.7.1.61
Class: Transferases > Transferring phosphorus-containing groups > Phosphotransferases with an alcohol group as acceptor
Systematic name: acyl-phosphate:D-hexose phosphotransferase
Also called: hexose phosphate:hexose phosphotransferase

Reaction
- acyl phosphate + D-hexose = a carboxylate + D-hexose phosphate

Reactions in KEGG
- Acyl phosphate + D-Hexose <=> Carboxylate + D-Hexose phosphate (R03841)
- Acyl phosphate + D-Glucose <=> Carboxylate + D-Glucose 6-phosphate (R08404)
- Acyl phosphate + D-Mannose <=> Carboxylate + D-Mannose 6-phosphate (R08405)
- Acyl phosphate + D-Fructose <=> Carboxylate + D-Fructose 6-phosphate (R08406)
- Acyl phosphate + D-Fructose <=> Carboxylate + D-Fructose 1-phosphate (R08407)

Substrates
- acyl phosphate; D-hexose

Products
- carboxylate; D-hexose phosphate

Comment
- Phosphorylates D-glucose and D-mannose on O-6, and D-fructose on O-1 or O-6.

History
- EC 2.7.1.61 created 1972, modified 2011

References
- Anderson RL and Kamel MY. Acyl phosphate:hexose phosphotransferase (hexose phosphate:hexose phosphotransferase). Methods Enzymol 9:392-396 (1966)
- Kamel MY and Anderson RL. Acyl phosphate: hexose phosphotransferase. Purification and properties of the enzyme from Aerobacter aerogenes and evidence for its common identity with hexose phosphate: hexose phosphotransferase. Arch Biochem Biophys 120:322-31 (1967) PMID:6033450
- Casazza JP and Fromm HJ. Purification and initial rate kinetics of acyl-phosphate-hexose phosphotransferase from Aerobacter aerogenes. Biochemistry 16:3091-7 (1977) PMID:196625
